# CDH16 (cadherin 16)

Organism: Homo sapiens
Source: OmniPath curated transcription factor targets

Targets, with the resources that list them (1):
- CDX2 (caudal type homeobox 2): KEGG
